CtsR regulon
Staphylococcus saprophyticus subsp. saprophyticus ATCC 15305, RegPrecise 3

Biological process: Heat shock response
Effector: Heat shock
Regulator family: CtsR
Regulator locus tag: SSP2234
Regulog: CtsR - Staphylococcaceae
Regulator type: Transcription factor
Regulation mode: repressor
Size: 11 genes in 5 operons
Method: comparative genomics reconstruction; positions are relative to the first gene's start codon

Regulated operons:
- SA1838. Site: AATCAAATTTGGTCAAC at -106 (score 4.9). Genes: SA1838 (SSP0846): hypothetical protein.
- hrcA-grpE-dnaK-dnaJ. Site: ATTGACTTACTTTGACC at -73 (score 5.7). Genes: hrcA (SSP1175): heat-inducible transcriptional repressor HrcA; grpE (SSP1176): heat shock molecular chaperone protein GrpE; dnaK (SSP1177): chaperone protein DnaK; dnaJ (SSP1178): chaperone protein DnaJ.
- ctsR-SA0481-SA0482-clpC. Sites: GGTCAAAGTTGGTCATA at -52 (score 5.4); AGTCAAAGAAGGTCAAA at -29 (score 6.1). Genes: ctsR (SSP2234): transcriptional regulator CtsR; SA0481 (SSP2233): UvrB/UvrC domain protein; SA0482 (SSP2232): putative ATP:guanido phosphotransferase; clpC (SSP2231): putative stress response-related Clp ATPase.
- clpP. Site: TTTGACCATGTTTGACT at -64 (score 5.6). Genes: clpP (SSP1923): ATP-dependent protease proteolytic subunit ClpP.
- clpB. Site: GGTCAAAGAAAGTCAAA at -67 (score 6.1). Genes: clpB (SSP1800): ClpB chaperone.
